Reaction: Alpha-Carotene (MNXM731661) = Delta-Carotene (MNXM737156)
Not balanced or not checked.
Compounds:
- Alpha-Carotene (MNXM731661; biggM:acaro)
- Delta-Carotene (MNXM737156; biggM:dcaro)

The same reaction in each source database:
- BiGG: Alpha-Carotene = Delta-Carotene

Names: Lycopene cyclase (alpha-carotene producing); lycopene beta-cyclase
EC numbers: 5.5.1.19 (lycopene beta-cyclase)
Source identifiers: BiGG LCYA
MetaNetX MNXR145419
